fenpropathrin
Aedes aegypti, Comparative Toxicogenomics Database, MeSH C044267

Interactions in context:
- PARA protein affects the susceptibility to fenpropathrin (PMID 29064635)
